GFOD3P (Homo sapiens): relations recorded in Comparative Toxicogenomics Database
Pathway Commons computed the links between genes from records about chemicals. Many just mean that two genes share a chemical or a treatment in the cited papers.

GFOD3P has its expression controlled by NOG [PMID 27188386].
GFOD3P is affected by acrylamide [PMID 32763439]; benzo[a]pyrene [PMID 27901495]; benzo[e]pyrene [PMID 30157460]; butanal [PMID 26079696]; dorsomorphin [PMID 27188386]; doxorubicin [PMID 29803840]; methapyrilene [PMID 30157460]; potassium chromate [PMID 22714537]; valproic acid [PMID 25979313, 26272509, 27188386].